UDP-N-acetylmuramoyl-L-alanyl-gamma-D-glutamyl-N6-(L-alanyl)-L-lysyl-D-alanyl-D-alanine
KEGG compound C04894
Also called: UDP-N-acetylmuramoyl-L-alanyl-D-glutamyl-N6-(L-alanyl)-L-lysyl-D-alanyl-D-alanine

Properties
Formula: C43H70N10O27P2
Exact mass: 1220.3887
Mol weight: 1221.01

Reactions
UDPMurNAc(oyl-L-Ala-D-gamma-Glu-L-Lys-D-Ala-D-Ala) + L-Alanyl-tRNA <=> UDP-N-acetylmuramoyl-L-alanyl-gamma-D-glutamyl-N6-(L-alanyl)-L-lysyl-D-alanyl-D-alanine + tRNA(Ala) (R04613, EC 2.3.2.10)

Cross-references
PubChem: 7445
NIKKAJI: J2.757.588I
